Lysine regulon
Haemophilus somnus 2336, RegPrecise 3

Biological process: Lysine biosynthesis
Effector: Lysine
Regulator family: RF00168
Regulog: Lysine - Pasteurellales
Regulator type: RNA regulatory element
Size: 1 genes in 1 operons
Method: comparative genomics reconstruction; positions are relative to the first gene's start codon

Regulated operons:
Operon lysW
  Element: ACATATGTAGAGGTG... at -258 (score 134.1)
  lysW (HSM_1255): Predicted lysine transporter, NhaC family
